MAP4K2 (Homo sapiens): relations recorded in PhosphoSitePlus

MAP4K2 controls phosphorylation of HTT [PMID 19710014, 25464275, 25799558, 26106822, 28334491, 29162692 and 7 more]; LATS1 [PMID 15688006, 18328708, 24362629, 25195862, 25751139, 25751140 and 21 more]; PRH1 [PMID 10684652, 10858503, 11042132, 15693058]; PRH2 [PMID 10684652, 10858503, 11042132, 15693058]; PSMD2 [PMID 17323924, 19413330, 19664995, 19690332, 20068231, 21044959 and 15 more].